Bacilysin
KEGG compound C20942

Properties
Formula: C12H18N2O5
Exact mass: 270.1216
Mol weight: 270.28

Reactions
L-Anticapsin + L-Alanine + ATP <=> Bacilysin + Orthophosphate + ADP (R11064, EC 6.3.2.49)

Pathways
Biosynthesis of various antibiotics (map00998)
Metabolic pathways (map01100)
Biosynthesis of secondary metabolites (map01110)

Modules
Bacilysin biosynthesis, prephenate => bacilysin (M00787)

Classification
Secondary metabolites in pathway maps [br08011.html] > Biosynthetic pathways and modules of secondary metabolites

Cross-references
CAS: 29393-20-2
PubChem: 254741404
